Regulon: L19_leader regulon
Species: Bacillus halodurans C-125
Database: RegPrecise 3
Biological process: Ribosome biogenesis
Regulator family: RF00556
Regulog: L19_leader - Bacillales
Regulator type: RNA regulatory element
Size: 1 genes in 1 operons
Method: comparative genomics reconstruction; positions are relative to the first gene's start codon

Regulated operons:
- rplS. Element: TACGATGTTCCGCTG... at -66 (score 46.4). Genes: rplS (BH2478): LSU ribosomal protein L19p.
